Geranylgeranyl diphosphate biosynthesis in Homo sapiens (Human)

Class: Isoprenoid biosynthesis

Sub-pathway: geranylgeranyl diphosphate from farnesyl diphosphate and isopentenyl diphosphate
Step 1 of 1: Geranylgeranyl pyrophosphate synthase, gene GGPS1, UniProt O95749, EC 2.5.1.-, 2.5.1.1, 2.5.1.29, 2.5.1.10
  isopentenyl diphosphate + dimethylallyl diphosphate = (2E)-geranyl diphosphate + diphosphate [RHEA:22408] PMID:16698791
  isopentenyl diphosphate + (2E)-geranyl diphosphate = (2E,6E)-farnesyl diphosphate + diphosphate [RHEA:19361] PMID:16698791
  isopentenyl diphosphate + (2E,6E)-farnesyl diphosphate = (2E,6E,10E)-geranylgeranyl diphosphate + diphosphate [RHEA:17653] PMID:16698791
  Cofactors: Mg(2+)
  Regulation: Subject to product inhibition by geranylgeranyl diphosphate.
  Location: Cytoplasm. Cytoplasm, perinuclear region. Cytoplasm, myofibril, sarcomere, Z line
  Function: Catalyzes the trans-addition of the three molecules of IPP onto DMAPP to form geranylgeranyl pyrophosphate, an important precursor of carotenoids and geranylated proteins.
